# Levopimaric acid
KEGG compound C11888
Also called: L-Pimaric acid

Properties
  Formula: C20H30O2
  Exact mass: 302.2246
  Mol weight: 302.45

Reactions
  Levopimarinal <=> Levopimaric acid (R06358)

Pathways
  Diterpenoid biosynthesis (map00904)
  Biosynthesis of secondary metabolites (map01110)

Classification
  Phytochemical compounds > Terpenoids > Diterpenoids (C20) > Pimaranes

Cross-references
  CAS: 79-54-9
  PubChem: 14050
  ChEBI: 29615
  NIKKAJI: J4.233A
